Pathway figure: Schematic of the sonic hedgehog signaling pathway
Paper: Cerebellum: Development and Medulloblastoma. Martine F. Roussel, et al. Curr Top Dev Biol. ;94:235-282. PMC3213765, F12
Possible Homo sapiens genes, matched automatically to the figure's text: SHH, SMO, SUFU

Caption: Schematic of the sonic hedgehog signaling pathway. (A) In the absence of Sonic hedgehog (Shh), the 12 transmembrane receptor Patched (Ptch) suppresses the seven transmembrane G-coupled receptor Smoothened (Smo) and the transcription factor Gli is sequestered into the cytoplasm by the Suppressor-of-Fuse (SuFu) preventing it from translocating to the nucleus and is degraded leading to a block of transcription. (B) In the presence of Shh, the suppression by Ptch is relieved and Smo activates Gli1 that is translocated to the nucleus and induces the transcription of Gli targets, including many proproliferative genes. (C) In medulloblastoma, loss of Ptch and mutations in Smo or SuFu lead to the constitutive activity of Smo, accumulation of Gli and increased transcription of proproliferative Gli-dependent targets. Asterisk (*) identifies proteins mutated in medulloblastoma.
